Possible Homo sapiens genes, matched automatically to the figure's text: TLR2, SOCS1, TOLLIP, CD300A, NLRX1, CYLD, ATF3, CD14, TIRAP, MAL, MYD88, TRAF6, TLR6, TLR1, CIITA

Caption: A brief overview of the TLR2 signaling pathway in mammals [,]. TLR2 or its heterodimers are located on the cell membranes. The TLR2 signaling activation through TLR2/1 requires the participant of accessory molecule CD14, while TLR2/6 requires CD36. The TLR2 signaling pathway is activated after TLR2 ligand recognition (PAMPs or DAMPs). Subsequently, the adaptor proteins, MYD88 and TIRAP/MAL, are recruited. After a series of cascades involving NF-κB and MAPKs, various transcription factors are activated to induce pro-inflammatory cytokines. Of note, the shown TLR2 signaling components are not exclusive for this TLR receptor, and the phosphorylation and ubiquitination processes are not mentioned in this Figure. The expansion of gene symbols and more gene information can be found in the HUGO Gene Nomenclature Committee website (HGNC, www.genenames.org) or the Mouse Genome Database (MGD, www.informatics.jax.org).
Paper: The Role of TLR2 in Infectious Diseases Caused by Mycobacteria: From Cell Biology to Therapeutic Target. Wanbin Hu, et al. Biology (Basel). 2022 Feb;11(2):246. PMC8869699, F3
Pathway figure: TLR2 in Infectious Diseases Caused by Mycobacteria: From Cell Biology to Therapeutic Target
